# hydrogenase (acceptor)
EC 1.12.99.6
Class: Oxidoreductases > Acting on hydrogen as donor > With unknown physiological acceptors
Systematic name: hydrogen:acceptor oxidoreductase
Also called: H2 producing hydrogenase (ambiguous); hydrogen-lyase (ambiguous); hydrogenlyase (ambiguous); uptake hydrogenase (ambiguous); hydrogen:(acceptor) oxidoreductase

## Reaction
- H2 + acceptor = reduced acceptor

## Reactions in KEGG
- 2,4-Diamino-6-nitrotoluene <=> 2,4-Diamino-6-hydroxylaminotoluene (R08034)
- Hydrogen + Acceptor <=> Reduced acceptor (R07182)

## Substrates
- H2; acceptor

## Products
- reduced acceptor

## Pathways
- Nitrotoluene degradation (map00633)
- Microbial metabolism in diverse environments (map01120)

## Comment
- Uses molecular hydrogen for the reduction of a variety of substances. Contains iron-sulfur clusters. The enzyme from some sources contains nickel.

## Orthologs
- hydrogenase large subunit (hyaB, hybC, K06281): E. coli hyaB, hybC
- uptake hydrogenase large subunit (hupV, K23549)
- hydrogenase small subunit (hyaA, hybO, K06282): E. coli hyaA, hybO
- uptake hydrogenase small subunit (hupU, K23548)

## History
- EC 1.12.99.6 created 2002, modified 2003

## References
- Shug AL et al. The role of molybdenum and flavin in hydrogenase. J Am Chem Soc 76:3355-3356 (1954)
- Adams MW et al. Hydrogenase. Biochim Biophys Acta 594:105-76 (1980) PMID:6786341
- Vignais PM et al. Classification and phylogeny of hydrogenases. FEMS Microbiol Rev 25:455-501 (2001) PMID:11524134
